Organism: Homo sapiens

Regulation collected from pathway and interaction resources:
Signalling regulators without a cited paper, each activates [this gene product]: SCYL2 [Wang]
AR (Androgen receptor) regulates transcription of [this gene product] [HTRIdb; PMID 20610535]
Binding partners, no direction known: CFTR [HINT, IntAct; PMID 26618866, 29924966, 35156780]; LSM1 [HPRD, HuRI, IntAct, SPIKE; PMID 14667819, 32296183, 17145710]; PSMD10 [IntAct, LMPID; PMID 24338975]; TPRN [HINT, IntAct, SPIKE; PMID 33961781, 32296183, 14667819]; TRAPPC2 [HPRD, Lit-BM-17; PMID 12681486]

Intercellular roles and location: ecm, extracellular, intracellular, ion channel, plasma membrane, transmembrane, transporter

Target: CLIC1
Identifier: O00299
Protein name: Chloride intracellular channel protein 1